# Transmembrane and coiled-coil domain containing
Organism: Homo sapiens
Source: HGNC, mainclass

Members (3):
1. TMCC1, TMCC2, TMCC3